CAF-specific markers: role of the TGFB pathway
CAF-specific markers: role of the TGFβ pathway. Susann Busch, et al. Oncoscience. 2015;2(10):835-836. PMC4671944, F1

Schematic diagram depicting multiple steps involving TGFβ during tumorigenesis. Cancer cells ultimately become refractory of TGFβ-mediated growth-inhibitory actions and TGFβ-induced differentiation of cancer-associated fibroblasts (CAFs) becomes increasingly evident, contributing to tumor progression. Origin of cell, oncogenic events and tumor-stromal crosstalk may contribute to observed heterogeneity within tumor and stromal compartment. Presence of distinct tumor-suppressive, -permissive or -promoting CAF subpopulations with different sets of phenotypic or functional markers need to be identified and further characterized. This will allow prediction of TGFβ response and thus applicability of TGFβ-targeted treatment strategies.

Possible Homo sapiens genes, matched automatically to the figure's text: TBX1, TGFB1, TGFB2, TGFB3, TGFBR2, ESR1, ERAL1, ITK, SLC22A3
